Class: voltage-gated ion channel

Ligands:
Endogenous: ATP (activator, non-selective; human; endogenous; mM range)
Endogenous: Ca2+ (activator, non-selective; human; endogenous; μM range)
Endogenous: Ca2+ (activator, non-selective; human; endogenous)
Endogenous: Ca2+ (antagonist, non-selective; human)
Endogenous: Mg2+ (antagonist, non-selective; human; mM range)
Approved drug: caffeine (activator, non-selective; human; pharmacological; mM range)
Approved drug: suramin (activator, non-selective; human; pharmacological; μM range)
Approved drug: dantrolene (antagonist, non-selective; human)
Approved drug: procaine (channel blocker, non-selective; human)
ryanodine (activator, non-selective; human; pharmacological; nM - μM range)
ruthenium red (channel blocker, non-selective; human)
ryanodine (channel blocker, non-selective; human)

Target: RyR1
Family: Ryanodine receptors (RyR)
Genes: human RYR1; mouse Ryr1; rat Ryr1